MNXR143521: fatty-acyl-CoA:mucus-glycoprotein fatty-acyltransferase

Reaction: hexadecanoyl-CoA (MNXM1106160) + Mucus glycoprotein (MNXM96273) = CoA (MNXM727276) + O-Palmitoylglycoprotein (MNXM736827)
Mass and charge balanced.
Compounds:
- hexadecanoyl-CoA (MNXM1106160; chebi:57379), C37H62N7O17P3S, charge -4, SMILES CCCCCCCCCCCCCCCC(=O)SCCNC(=O)CCNC(=O)[C@H](O)C(C)(C)COP(=O)([O-])OP(=O)([O-])OC[C@H]1O[C@@H](N2C=NC3=C2N=CN=C3N)[C@H](O)[C@@H]1OP(=O)([O-])[O-]
- Mucus glycoprotein (MNXM96273; keggC:C02705), C4H6N2O3*2, charge 0, SMILES [*]NC(=O)[C@H](CO)NC([*])=O
- CoA (MNXM727276; chebi:57287), C21H32N7O16P3S, charge -4, SMILES CC(C)(COP(=O)([O-])OP(=O)([O-])OC[C@H]1O[C@@H](N2C=NC3=C2N=CN=C3N)[C@H](O)[C@@H]1OP(=O)([O-])[O-])[C@@H](O)C(=O)NCCC(=O)NCCS
- O-Palmitoylglycoprotein (MNXM736827; keggC:C03422), C20H36N2O4*2, charge 0, SMILES [*]NC(=O)[C@H](COC(=O)CCCCCCCCCCCCCCC)NC([*])=O
EC numbers: 2.3.1.142 (glycoprotein O-fatty-acyltransferase)

The same reaction in each source database:
- KEGG R04021 (fatty-acyl-CoA:mucus-glycoprotein fatty-acyltransferase): Palmitoyl-CoA + Mucus glycoprotein <=> CoA + O-Palmitoylglycoprotein
